choline biosynthesis I

Organisms with evidence: Brassica napus, Arabidopsis thaliana, Homo sapiens, Medicago truncatula, Spinacia oleracea, Escherichia coli str. K-12 substr. MG1655
Source: MetaCyc

Reaction steps:
1. H+ + L-serine => ethanolamine + CO2 (EC 4.1.1.-; RXN-5641)
   enzyme: serine decarboxylase, gene not recorded (protein serine decarboxylase subunit)
   enzyme: serine decarboxylase [Brassica napus], encoded by BnSDC
   enzyme: serine decarboxylase [Arabidopsis thaliana], encoded by AtSDC
2. ethanolamine + ATP => H+ + O-phosphoethanolamine + ADP (EC 2.7.1.82; ETHANOLAMINE-KINASE-RXN)
   enzyme: ethanolamine kinase, gene not recorded; inhibited by N-ethylmaleimide, EDTA, iodoacetamide
   enzyme: ethanolamine kinase, gene not recorded
   enzyme: ethanolamine kinase [Homo sapiens], encoded by ETNK1 (Q9HBU6); located in cytoplasm
   enzyme: ethanolamine kinase, gene not recorded; activated by EGTA; inhibited by Ca2+, o-phenanthroline
   enzyme: ethanolamine kinase [Medicago truncatula], encoded by TC96379
3. S-adenosyl-L-methionine + O-phosphoethanolamine => H+ + S-adenosyl-L-homocysteine + N-methylethanolamine phosphate (EC 2.1.1.103; 2.1.1.103-RXN)
   enzyme: phosphoethanolamine N-methyltransferase, gene not recorded
   enzyme: S-adenosyl-L-methionine:ethanolamine-phosphate N-methyltransferase, gene not recorded (protein phosphoethanolamine N-methyltransferase)
   enzyme: phosphoethanolamine N-methyltransferase [Spinacia oleracea], encoded by PEAMT
   enzyme: phosphoethanolamine N-methyltransferase [Arabidopsis thaliana], encoded by NMT 1
4. S-adenosyl-L-methionine + N-methylethanolamine phosphate => H+ + N-dimethylethanolamine phosphate + S-adenosyl-L-homocysteine (EC 2.1.1.103; RXN-5642)
   enzyme: S-adenosyl-L-methionine:N-methylethanolamine-phosphate N-methyltransferase, gene not recorded (protein phosphoethanolamine N-methyltransferase)
   enzyme: N-methylphosphoethanolamine N-methyltransferase, gene not recorded
   enzyme: S-adenosyl-L-methionine:N-methylethanolamine-phosphate N-methyltransferase [Arabidopsis thaliana], encoded by NMT 1
   enzyme: S-adenosyl-L-methionine:N-methylethanolamine-phosphate N-methyltransferase [Spinacia oleracea], encoded by PEAMT
5. S-adenosyl-L-methionine + N-dimethylethanolamine phosphate => H+ + phosphocholine + S-adenosyl-L-homocysteine (EC 2.1.1.103; RXN-5643)
   enzyme: S-adenosyl-L-methionine:N-dimethylethanolamine-phosphate N-methyltransferase, gene not recorded (protein phosphoethanolamine N-methyltransferase)
   enzyme: S-adenosyl-L-methionine:N-dimethylethanolamine-phosphate N-methyltransferase [Arabidopsis thaliana], encoded by NMT 1
   enzyme: S-adenosyl-L-methionine:N-dimethylethanolamine-phosphate N-methyltransferase [Spinacia oleracea], encoded by PEAMT
6. phosphocholine + H2O => choline + phosphate (EC 3.1.3.75; RXN-5647)
   enzyme: phosphocholine phosphatase, gene not recorded
   enzyme: phosphocholine phosphatase [Homo sapiens], encoded by PHOSPHO1 (Q8TCT1); cofactors: Mg2+
   enzyme: phosphocholine phosphatase [Escherichia coli], encoded by phoA (b0383); located in periplasm (sensu Gram-negative Bacteria)

Genes (8): BnSDC, AtSDC, ETNK1, TC96379, PEAMT, NMT 1, PHOSPHO1, phoA

Identifier: PWY-3385
Pathway class: Choline Biosynthesis
Part of: superpathway of choline biosynthesis
Linked pathways: phosphocholine -> choline biosynthesis III; choline -> glycine betaine biosynthesis III (plants)
Expected taxonomic range: Viridiplantae
